Schematic summary of possible mechanism underlying the protective effects of corilagin treatment in APAP-induced liver injury
Corilagin reduces acetaminophen-induced hepatotoxicity through MAPK and NF-κB signaling pathway in a mouse model. Fu-Chao Liu, et al. Am J Transl Res. 2020;12(9):5597-5607. PMC7540130, Figure 6

Schematic summary of possible mechanism underlying the protective effects of corilagin treatment in APAP-induced liver injury. Corilagin treatment effectively protects against APAP-induced liver injury in mice through anti-inflammatory and anti-oxidation mechanisms, and by inhibition of ERK/JNK MAPK and NF-κB pathways.

Automatic matches of the figure's words to Homo sapiens gene names (unchecked): NFKB1, NFKB2, REL, RELA, RELB, MAPK14, MAPK3, MAPK8, MAPK11, MAPK13, MAPK12, MAPK1, MAPK9, MAPK10, TNF, IL1B, IL6
